EC 4.1.99.13: (6-4)DNA photolyase (BRENDA) (part 2 of 4)
Reaction: (6-4) photoproduct (in DNA) = 2 pyrimidine residues (in DNA)

Cofactors:
- lacks a light-harvesting chromophore; Ostreococcus tauri [Usman 2009]
- the enzyme protein expressed in Escherichia coli does not bind a second chromophore, such as 5,10-methenyltetrahydrofolate, MTHF; Xenopus laevis [Yamada 2012]
- the protein harbors three cofactors: the enzymatically active FAD chromophore, a second chromophore, 6,7-dimethyl-8-ribityllumazine (DMRL) and a cubane-type Fe-S cluster; Agrobacterium fabrum [Zhang 2017]
- 5,10-methenyltetrahydrofolate (required); Cyanidioschyzon merolae [Asimgil 2012]
- 6,7-dimethyl-8-ribityllumazine (DMRL, serves as an antenna chromophore for photoreduction and DNA repair in the wild-type enzyme); Agrobacterium fabrum [Zhang 2017]
- 6,7-dimethyl-8-ribityllumazine (a light absorbing cofactor); Cereibacter sphaeroides [von Zadow 2016]
- 6,7-dimethyl-8-ribityllumazine (the PhrB structure contains 6,7-dimethyl-8-ribityllumazine as an antenna chromophore, binding site-structure, overview); Agrobacterium tumefaciens [Zhang 2013]
- 8-hydroxy-5-deazariboflavin; Drosophila melanogaster [Mueller 2009]
- [4Fe-4S] cluster (the iron-sulfur cluster is an indispensable cofactor for the structural integrity of the enzyme protein); Cereibacter sphaeroides [von Zadow 2016]
- FAD; Xenopus laevis, Dunaliella salina, Drosophila melanogaster, Homo sapiens, Crotalus atrox, Arabidopsis thaliana, Agrobacterium fabrum [Hitomi 2001, Yan Lv 2008, Zhao 1997, Hitomi 1997, Schleicher 2007, Todo 1997a, Todo 1997b, Todo 1993, Wakasugi 1996, Todo 1997c, Yamamoto 2006, Iwai 1999, Kim 1996, Chen 1994, Todo 1996, Hitomi 2009, Zhang 2011a, Sadeghian 2010, Glas 2010, Kondoh 2011, Li 2010, Yamamoto 2013, Holub 2018, Zhang 2017, Yamamoto 2017]
- FAD (FAD cofactor photoactivation in (64) photolyase occurs via two sequential single-electron reduction steps with a tyrosine residue acting as final electron donor); Xenopus laevis [Weber 2002]
- FAD (Resonance Raman spectra of (6-4) photolyase having neutral semiquinoid and oxidized forms of FAD. Density functional theory (DFT) calculations are carried out on the neutral semiquinone. The marker band of a neutral semiquinone at 1606 cm-1 in H2O, splits into two comparable bands at 1594 and 1608 cm-1 in D2O, and similarly, that at 1522 cm-1 in H2O does into three bands at 1456, 1508, and 1536 cm-1 in D2O. This D2O effect is recognized only after being oxidized once and photoreduced to form a semiquinone again, but not by simple H/D exchange of solvent. Some Raman bands of the oxidized form are observed at significantly low frequencies (1621, 1576 cm-1) and with band splittings (1508/1493, 1346/1320 cm-1). These Raman spectral characteristics indicate strong H-bonding interactions (at N5-H, N1), a fairly hydrophobic environment, and an electron-lacking feature in benzene ring of the FAD cofactor, which seems to specifically control the reactivity of (6-4) photolyase); Arabidopsis thaliana [Li 2006]
- FAD (a light absorbing cofactor); Cereibacter sphaeroides [von Zadow 2016]
- FAD (an essential cofactor, the enzyme contains FAD at a concentration of less than 0.2%); Cyanidioschyzon merolae [Asimgil 2012]
- FAD (chromophore, assumes a prototypical U-shaped conformation); Agrobacterium tumefaciens [Zhang 2013]
- FAD (flavoprotein); Xenopus laevis [Cailliez 2016]
- FAD (for activation of Xenopus (6-4) PHR, FADox is first converted to a neutral radical form by light-induced one-electron and one-proton transfers and then into a fully reduced form by light-induced one electron transfer, mechanism, overview); Xenopus laevis [Yamada 2012]
- FAD (in the structure of (6-4) photolyase, there is a phosphate anion bound to Glu-243 and Trp-238, close to FAD); Arabidopsis thaliana [Mueller 2009]
- FAD (non-covalently bound to the enzyme. Flavin to apoprotein molecular ratio of 64%. FAD is present in three different redox states: the fully oxidized form (FADox, 82%), the neutral semiquinone (14%) and the fully reduced anion (4%)); Ostreococcus tauri [Usman 2009]
- FAD (transition from the oxidized to the semi-reduced form of FAD is characterized by absorbance decreases at around 450 nm and 370 nm, and an increase at 580 nm); Agrobacterium fabrum [Graf 2015]
- Fe-S cluster (a cubane-type Fe-S cluster, residue Tyr424 of PhrB is part of the DNA-binding site and provides an electron link to the Fe-S cluster); Agrobacterium fabrum [Zhang 2017]
- Fe-S cluster (the Fe-S cluster is required for protein stability); Agrobacterium fabrum [Graf 2015]

Metals and ions:
- NH4Cl or NaH2PO4 increase activity of the enzyme. CH3COONa or Na2CO3 strongly decrease the enzymes activity. Maximum activity occurs in the presence of NaH2PO4, which is increased eight times than that in the presence of Na2CO3. When the ions that possess stronger ability to donate a proton are added to enzyme reaction buffer, the rate of photoreactivation increases; Dunaliella salina [Yan Lv 2008]
- enzyme is also active under high salinity; Dunaliella salina [Yan Lv 2008]
- Fe2+ (Fe-S cluster, the Fe-S cluster is required for structural stability, integrity and correct folding of PhrB); Agrobacterium fabrum [Graf 2015]
- Fe2+ (in a cubane-type Fe-S cluster); Agrobacterium fabrum [Zhang 2017]
- Fe2+ (in an [4Fe4S] cluster); Cereibacter sphaeroides [von Zadow 2016]
- Fe2+ (the prokaryotic enzyme contains a a [4Fe-4S] cluster bound to the catalytic domain); Agrobacterium tumefaciens [Zhang 2013]
- Na+; Dunaliella salina, Xenopus laevis, Crotalus atrox [Yan Lv 2008, Hitomi 1997, Kim 1996]

Activators (+):
- for activation of Xenopus (6-4) PHR, FADox is first converted to a neutral radical form by light-induced one-electron and one-proton transfers and then into a fully reduced form by light-induced one electron transfer, four different redox states for the FAD chromophore of PHR, mechanism, overview; Xenopus laevis [Yamada 2012]
- repair is triggered by non-saturating 100-ps laser flashes; Arabidopsis thaliana, Xenopus laevis, Drosophila melanogaster [Yamamoto 2017]
- Dithionite (reduction of the FAD cofactor with dithionite increases the quantum yield of repair); Drosophila melanogaster [Zhao 1997]
- DTT; Xenopus laevis, Crotalus atrox [Hitomi 1997, Kim 1996]

Specific activity:
- (6-4) photolyase binds to T[6-4]T in double stranded DNA with high affinity (KD= 10*exp-9) and to T[6-4]T in single-stranded DNA with slightly lower-affinity (KD= 2*10 exp-8). Majority of the T[64]T-(6-4) photolyase complex dissociates very slowly (koff= 2.9* 10exp-5/sec). Its absolute action spectrum without a second chromophore in the 350-600 nm region closely matches the absorption spectrum of the enzyme; Xenopus laevis [Hitomi 1997]
- activity is unstable; Crotalus atrox [Kim 1996]
- enzyme does not show any detectable photolyase activity; Homo sapiens [Todo 1997a]
- enzyme shows activity with the GST tag; Dunaliella salina [Yan Lv 2008]
- the recombinant protein repairs (64)photoproducts; Xenopus laevis [Todo 1997c]

Function:
- effects of crucial amino acids involved in cofactor or DNA lesion binding on the light-dependent recovery of cells after UV light exposure (in vivo photoreactivation), overview. The iron-sulfur cluster is essential for the structural integrity of CryB; Cereibacter sphaeroides [von Zadow 2016]
- homology modeling using the crystal structure of a photolyase from Drosophila melanogaster in complex with 6--4 thymine dimer, PDB ID 3CVU, as a template; Trichoderma reesei [Guzman-Moreno 2014]
- important role of residue His354 in the repair reaction of enzyme (6-4) PHR; Xenopus laevis [Yamada 2015]
- in Xenopus laevis (6-4) photolyase, the fourth residue of a chain of four tryptophan residues is effectively involved in photoreduction; Xenopus laevis [Cailliez 2016]
- quantum mechanical/molecular mechanics simulations using X-ray structure of the enzyme-DNA complex, overview; Drosophila melanogaster [Faraji 2013]
- residues H354 and H358 are important in catalysis of Xenopus laevis (6-4) PL; Xenopus laevis [Yamamoto 2017]
- residues H365 and H369 are important in catalysis of enzyme (6-4) PL, structure of a complex between the (6-4) PL of Drosophila melanogaster and a double-stranded DNA substrate containing a T(6-4)T lesion, overview; Drosophila melanogaster [Yamamoto 2017]
- role of particular amino acid residues in photorepair and photoreduction, during which the FAD chromophore converts from the oxidized to the enzymatically active, reduced form. Important function of highly conserved tyrosines in prokaryotic (6-4) photolyases, Tyr424 is essential for lesion binding and repair, and Tyr430 is required for efficient repair. Residues Trp342 and Trp390 as electron transmitters. Significant role of His366 in the protonation of the lesion during DNA repair; Agrobacterium fabrum [Graf 2015]
- the His365-His366-X-X-Arg369 motif is located within the proposed DNA lesion contact site of PhrB. This motif is structurally conserved in eukaryotic (6-4) photolyases for which the second His is essential for the (6-4) photolyase function. His366 in PhrB is stabilized by van der Waals contacts with Leu370 and Met410. The enzyme has a C-terminal extension; Agrobacterium tumefaciens [Zhang 2013]
- tunnelling matrix calculations show that tyrosine or phenylalanine can be involved in a productive bridged electron transfer between FAD and Trp390, in line with experimental findings, structure modeling of wild-type and mutant enzymes. Unusual stabilization of the positive charge on site 391 compared to other photolyases or cryptochromes. Mutational analyses of oligonucleotide sequences for DNA repair studies. Charge migration pathway from the protein surface Trp342 to FAD via Trp390 and Tyr391, light induced consecutive electron transfers, structures. Model structures and molecular dynamics simulations, overview; Agrobacterium fabrum [Holub 2018]
- two His residues are important in catalysis of enzyme (6-4) PL; Arabidopsis thaliana [Yamamoto 2017]
- two highly conserved Tyr residues at positions 424 and 430 form an electron bridge between the DNA lesion and the Fe-S cluster, Tyr424 of PhrB is part of the DNA-binding site; Agrobacterium fabrum [Zhang 2017]
- evolution ((6-4)photolyases are broadly distributed in prokaryotes. the PhrB-like photolyases branched at the base of the evolution of the cryptochrome/photolyase family. The prokaryotic (6-4) photolyases are the ancestors of the cryptochrome/photolyase family); Agrobacterium tumefaciens [Zhang 2013]
- evolution (PhrB from Agrobacterium fabrum represents a distinct group of prokaryotic (6-4) photolyases which contain an iron-sulfur cluster and a DMRL chromophore. The family of photolyases and cryptochromes may be divided into seven major phylogenetic groups: CPD photolyases class I, II and III, Cry-DASH proteins, eukaryotic (6-4) photolyases and animal cryptochromes, plant cryptochromes and prokaryotic FeS-BCP (Fe-S bacterial cryptochromes and photolyases) proteins. The terms CPD- and (6-4) photolyases refer to the kind of lesions that are repaired by these proteins, which are cyclopyrimidine dimers and (6-4) photoproducts, respectively. Both kinds of repair are triggered by a rapid electron transfer from the excited flavin adenine dinucleotide (FAD) chromophore to the DNA lesion. A second light reaction, termed photoreduction, results in the transition of oxidized or semi-reduced FAD to fully reduced FAD in photolyases or from oxidized to semi reduced FAD in plant cryptochromes. During photoreduction, electrons are transmitted from the surface via Trp or Tyr residues of the protein to the FAD chromophore. The classical photoreduction pathways in which electrons travel via three conserved Trp residues is realized in most photolyases and in cryptochromes. The group of FeS-BCP proteins is most distantly related to the other members of the cryptochrome/photolyase family. Two members of this group are CryB from Rhodobacter sphaeroides and PhrB from Agrobacterium fabrum. Among FeS-BCP members, amino acid residues in the active center are highly conserved. Loss of the cluster during the early evolution of the other photolyases); Agrobacterium fabrum [Graf 2015]
- evolution (cryptochromes and photolyases are flavoproteins that undergo cascades of electron/hole transfers after excitation of the flavin cofactor. Animal (6-4) photolyases, as well as animal cryptochromes, feature a chain of four tryptophan residues, while other members of the family contain merely a tryptophan triad); Xenopus laevis [Cailliez 2016]
- evolution (photolyases are efficient DNA repair enzymes that specifically repair either cyclobutane pyrimidine dimers or (6-4) photoproducts in a light-dependent cleavage reaction. The closely related classical cryptochrome blue light photoreceptors do not repair DNA lesions, instead they are involved in regulatory processes. CryB of Rhodobacter sphaeroides has been described as a cryptochrome that affects light-dependent and singlet oxygen-dependent gene expression and is unusual in terms of its cofactor composition. Evidence for a repair activity of (6-4) photoproducts by CryB is described suggesting a dual character combining the functions of cryptochromes and photolyases); Cereibacter sphaeroides [von Zadow 2016]
- evolution (the Trichoderma reesei Cry1 protein is a member of the cryptochrome/photolyase family with 6-4 photoproduct repair activity. The two major types of DNA damage are cyclobutane pyrimidine dimers (CPD) and 6-4 photoproducts (6-4PP), which are repaired under illumination by CPD and 6-4 photolyases, respectively. Phylogenetic analysis and tree, overview); Trichoderma reesei [Guzman-Moreno 2014]
- evolution (the bacterial (6-4) photolyase PhrB belongs to a phylogenetically ancient group. Photoreduction of PhrB differs from the typical pattern because the amino acid of the electron cascade next to FAD is a tyrosine (Tyr391), whereas photolyases and cryptochromes of other groups have a tryptophan as direct electron donor of FAD. Evolution of the first site of the redox chain has just been possible by tuning the protein structure and environment to manage a downhill hole transfer process from FAD to solvent); Agrobacterium fabrum [Holub 2018]
- evolution (the energy transfer from cofactor 6,7-dimethyl-8-ribityllumazine (DMRL) to FAD might represent a phylogenetically ancient process); Agrobacterium fabrum [Zhang 2017]
- evolution (the enzyme belongs to the photolyase/cryptochrome family, a large family of flavoproteins that possess different functions and use blue light as an energy source, phylogenetic analysis. Of the seven members of this gene family, three (CmPHR2, CmPHR5 and CmPHR6) fall within the clade of cryptochrome DASH, three (CmPHR3, CmPHR4 and CmPHR7) group with plant cryptochromes, and one (CmPHR1) is a homologue of (6-4) photolyase. Photolyases repair UV-induced DNA damage, whereas cryptochromes regulate the growth and development of plants in a blue-light dependent manner); Cyanidioschyzon merolae [Asimgil 2012]
- malfunction (both enzyme mutants H354A and H358A of Xenopus (6-4) PHR maintain their repair activity, although the efficiency is much lower than that of the wild-type. Two histidines must work in a concerted manner in the active center of the wild-type enzyme, which significantly raises the repair efficiency); Xenopus laevis [Yamada 2015]
- malfunction (conidia of cry1 mutants show decreased photorepair capacity of DNA damage caused by UV light. In contrast, strains overexpressing Cry1 show increased repair, as compared to the parental strain even in the dark); Trichoderma reesei [Guzman-Moreno 2014]
- malfunction (impairment of one of the two light absorbing cofactors, FAD or 6,7-dimethyl-8-ribityllumazine, only marginally affect the final survival rate but strongly decelerate photoreactivation kinetics. The impairment of both of them together through mutagenesis decreases CryB-dependent photoreactivation to the level of the DELTAcryB knockout strain. Survival rates of different Rhodobacter sphaeroides mutant strains after UV light treatment, overview); Cereibacter sphaeroides [von Zadow 2016]
- malfunction (in contrast to transgenic mice expressing Potorous tridactylus CPD-photolyase transgenic mice expressing Arabidopsis thaliana (6-4) photolyase do not show any altered circadian behaviour); Arabidopsis thaliana [Chaves 2011]
- malfunction (mutants on cysteines that coordinate the Fe-S cluster of PhrB are either insoluble or not expressed. The same result is found for proteins with a truncated C-terminus, in which one of the Fe-S binding cysteines is mutated and for expression in minimal medium with limited Fe concentrations. The replacement of the highly conserved His366 results in loss of DNA repair activity. Leu370, which is also highly conserved, is not essential for repair, the L370M mutant has a lower repair activity. Mutants in which Tyr430 is replaced are characterized by a lower DNA repair activity. Tyr424 mutants are inactive); Agrobacterium fabrum [Graf 2015]
- malfunction (replacement of Tyr391 by phenylalanine does not block photoreduction, while replacement by alanine blocks photoreduction, replacement of Tyr391 by Trp results in loss of FAD and DMRL chromophores); Agrobacterium fabrum [Holub 2018]
- physiological function (Cry1 protein is a member of the cryptochrome/photolyase family with 6-4 photoproduct repair activity, it uses UV-visible light to repair DNA damage caused by UV radiation. The type of DNA damages, which are repaired under illumination by 6-4 photolyase, are 6-4 photoproducts (6-4PP). Cry1 is involved in the process of photoreactivation in Trichoderma reesei but has no participation in aspects related to growth at least under the tested conditions); Trichoderma reesei [Guzman-Moreno 2014]
- physiological function (PhrB from Agrobacterium fabrum is a prokaryotic photolyase which repairs (6-4) UV DNA photoproducts); Agrobacterium fabrum [Zhang 2017]
- physiological function (UVB-induced DNA lesions in Xiphophorus fishes are thought to primarily be repaired via light dependent CPD and 6-4PP specific photolyases, cf. EC 4.1.99.3); Xiphophorus maculatus, Xiphophorus couchianus [Walter 2014]
- physiological function (exposure of DNA to ultraviolet (UV) light from the sun or from other sources causes the formation of harmful and carcinogenic crosslinks between adjacent pyrimidine nucleobases, namely cyclobutane pyrimidine dimers and pyrimidine(6-4)pyrimidone photoproducts. Unique flavoenzymes, called DNA photolyases, utilize blue light, that is photons of lower energy than those of the damaging light, to repair these lesions. The chemically challenging repair of the (6-4) photoproducts by (6-4) photolyase and reaction mechanisms, overview); Arabidopsis thaliana, Xenopus laevis, Drosophila melanogaster [Yamamoto 2017]
- physiological function (photolyases are efficient DNA repair enzymes that specifically repair either cyclobutane pyrimidine dimers or (6-4) photoproducts in a light-dependent cleavage reaction. CryB of Rhodobacter sphaeroides has been described as a cryptochrome that affects light-dependent and singlet oxygen-dependent gene expression and is unusual in terms of its cofactor composition. Evidence for a repair activity of (6-4) photoproducts by CryB is described suggesting a dual character combining the functions of cryptochromes and photolyases. The reduction of FAD via the conserved tryptophan W338, which is crucial for in vitro reduction and consequently DNA repair, is not required for in vivo photoreactivation, suggesting that this reduction pathway to FAD is dispensable in the cellular environment); Cereibacter sphaeroides [von Zadow 2016]
- physiological function (photolyases are flavoproteins that repair UV-damaged DNA in a light-dependent fashion, photolyases can repair pyrimidine dimers on the DNA that are formed during UV irradiation); Agrobacterium fabrum [Graf 2015]
- physiological function (psychrophilic microalga, Chlamydomonas sp. ICE-L, isolated from floating ice in the Antarctic, one of the most highly UV exposed ecosystems on Earth, displays an efficient DNA photorepair capacity, enzyme 6-4CiPhr is a photolyase with 6-4PP repair activity); Chlamydomonas sp. ICE-L [An 2018]
- physiological function (the photolyase repairs UV-induced DNA damage); Cyanidioschyzon merolae [Asimgil 2012]

Expression:
- up-regulated (cry1 mRNA accumulates in response to blue-light in a blr1-dependent manner and is modulated by Envoy); Trichoderma reesei [Guzman-Moreno 2014]
- up-regulated (mRNA level of Ds64PHR in 24 h dark-grown algae cells increases in response to the exposure of UV-C. The mRNA levels of Ds64PHR increases after alkaline treatment); Dunaliella salina [Zhang 2011b]
- up-regulated (photolyase gene expression patterns before and after exposure to fluorescent light in Xiphophorus maculatus, Xiphophorus couchianus, and for F1 interspecies hybrids produced from crossing these two parental lines (Xiphophorus maculatus Jp 163 B × Xiphophorus couchianus)); Xiphophorus maculatus, Xiphophorus couchianus [Walter 2014]
- up-regulated (under UVB exposure, transcription of 6-4CiPhr is upregulated continuously within 6 h, achieving a maximum of 62.7fold at 6 h); Chlamydomonas sp. ICE-L [An 2018]

Source tissue:
- by Northern blot analysis an ubiquitous expression pattern is demonstrated; Homo sapiens [Todo 1997a]
- by Northern blot analysis it is demonstrated that the transcript is expressed in multiple tissues; Homo sapiens [Todo 1996]
- expression levels of (64) photolyase in 24 h dark-maintained algae increase rapidly after 8-h exposure to white light, and also increase after being treated with NaCl for 8 h; Dunaliella salina [Yan Lv 2008]
- gene is strongly expressed in the upper part of the animal and not in the middle part or the base; Aphrocallistes vastus [Schroder 2003]
- immunoblot analysis using a monoclonal antibody reveals that the NF-10 protein is expressed in cell lines from all complementation groups of xeroderma pigmentosum; Homo sapiens [Wakasugi 1996]
- it is found that the 6-4 photoreactivating activity is constitutively expressed prior to as well as during the period of repair; Arabidopsis thaliana [Chen 1994]
- tissue expression pattern, overview. The expression of 6-4 photolyase in F1 interspecies hybrids appears to be about 3-4fold above the parental line expression in the skin and eyes. In the brain and gill, the F1 interspecies hybrid 6-4 photolyase expression is similar to that of Xiphophorus couchianus, and both the F1 and Xiphophorus couchianus exhibit a greater than 5fold higher basal expression in the heart compared to Xiphophorus maculatus. The 6-4 photolyase becomes dramatically dysregulated in testis compared to either parent exhibiting substantial upregulated basal expression (over 30fold compared to Xiphophoruscouchianus and over 50fold for Xiphophorus maculatus). Liver shows much reduced 6-4 basal expression; Xiphophorus maculatus, Xiphophorus couchianus [Walter 2014]
- brain; Xiphophorus maculatus, Xiphophorus couchianus [Walter 2014]
- conidium; Trichoderma reesei [Guzman-Moreno 2014]
- eye; Xiphophorus maculatus, Xiphophorus couchianus [Walter 2014]
- fibroblast; Crotalus atrox [Kim 1996]
- gill; Xiphophorus maculatus, Xiphophorus couchianus [Walter 2014]
- heart; Xiphophorus maculatus, Xiphophorus couchianus [Walter 2014]
- HeLa cell; Homo sapiens [Wakasugi 1996]
- liver; Xiphophorus maculatus, Xiphophorus couchianus [Walter 2014]
- ovary (by Northern blot analysis it is demonstrated that the transcript is expressed at highest level only in adult ovary); Drosophila melanogaster [Todo 1996]
- seedling; Arabidopsis thaliana [Chen 1994]
- skin; Xiphophorus maculatus, Xiphophorus couchianus [Walter 2014]
- testis (testes exhibit very high basal expression values in the F1 interspecies hybrid for photolyase 6-4 about 100fold higher than liver); Xiphophorus maculatus, Xiphophorus couchianus [Walter 2014]
- Xenopus A6 cell (exposure of the cells to blue light, but not red light, for 12 h results in more than 20fold increase of the (6-4) photolyase mRNA); Xenopus laevis [Fukushima 2009]

References:
[Schroder 2003] Schroder, H.C.; Krasko, A.; Gundacker, D.; Leys, S.P.; Muller, I.M.; Muller, W.E. Molecular and functional analysis of the (6-4) photolyase from the hexactinellid Aphrocallistes vastus (2003), Biochim. Biophys. Acta, 1651, 41-49.
[Hitomi 2001] Hitomi, K.; Nakamura, H.; Kim, S.T.; Mizukoshi, T.; Ishikawa, T.; Iwai, S.; Todo, T. Role of two histidines in the (6-4) photolyase reaction (2001), J. Biol. Chem., 276, 10103-10109.
[Weber 2002] Weber, S.; Kay, C.W.; Mogling, H.; Mobius, K.; Hitomi, K.; Todo, T. Photoactivation of the flavin cofactor in Xenopus laevis (6 - 4) photolyase: observation of a transient tyrosyl radical by time-resolved electron paramagnetic resonance (2002), Proc. Natl. Acad. Sci. USA, 99, 1319-1322.
[Yan Lv 2008] Yan Lv, X.; Rong Qiao, D.; Xiong, Y.; Xu, H.; You, F.F.; Cao, Y.; He, X. Photoreactivation of (6-4) photolyase in Dunaliella salina (2008), FEMS Microbiol. Lett., 283, 42-46.
[Zhao 1997] Zhao, X.; Liu, J.; Hsu, D.S.; Zhao, S.; Taylor, J.S.; Sancar, A. Reaction mechanism of (6-4) photolyase (1997), J. Biol. Chem., 272, 32580-32590.
[Hitomi 1997] Hitomi, K.; Kim, S.T.; Iwai, S.; Harima, N.; Otoshi, E.; Ikenaga, M.; Todo, T. Binding and catalytic properties of Xenopus (6-4) photolyase (1997), J. Biol. Chem., 272, 32591-32598.
[Schleicher 2007] Schleicher, E.; Hitomi, K.; Kay, C.W.; Getzoff, E.D.; Todo, T.; Weber, S. Electron nuclear double resonance differentiates complementary roles for active site histidines in (6-4) photolyase (2007), J. Biol. Chem., 282, 4738-4747.
[Li 2006] Li, J.; Uchida, T.; Ohta, T.; Todo, T.; Kitagawa, T. Characteristic structure and environment in FAD cofactor of (6-4) photolyase along function revealed by resonance Raman spectroscopy (2006), J. Phys. Chem. B, 110, 16724-16732.
[Todo 1997a] Todo, T.; Tsuji, H.; Otoshi, E.; Hitomi, K.; Kim, S.T.; Ikenaga, M. Characterization of a human homolog of (6-4) photolyase (1997), Mutat. Res., 384, 195-204.
[Todo 1997b] Todo, T.; Ryo, H.; Borden, A.; Lawrence, C.; Sakaguchi, K.; Hirata, H.; Nomura, T. Non-mutagenic repair of (6-4)photoproducts by (6-4)photolyase purified from Drosophila melanogaster (1997), Mutat. Res., 385, 83-93.
[Todo 1993] Todo, T.; Takemori, H.; Ryo, H.; Ihara, M.; Matsunaga, T.; Nikaido, O.; Sato, K.; Nomura, T. A new photoreactivating enzyme that specifically repairs ultraviolet light-induced (6-4)photoproducts (1993), Nature, 361, 371-374.
[Wakasugi 1996] Wakasugi, M.; Abe, Y.; Yoshida, Y.; Matsunaga, T.; Nikaido, O. Purification of a novel UV-damaged-DNA binding protein highly specific for (6-4) photoproduct (1996), Nucleic Acids Res., 24, 1099-1004.
[Todo 1997c] Todo, T.; Kim, S.T.; Hitomi, K.; Otoshi, E.; Inui, T.; Morioka, H.; Kobayashi, H.; Ohtsuka, E.; Toh, H.; Ikenaga, M. Flavin adenine dinucleotide as a chromophore of the Xenopus (6-4)photolyase (1997), Nucleic Acids Res., 25, 764-768.
[Yamamoto 2006] Yamamoto, J.; Hitomi, K.; Todo, T.; Iwai, S. Synthesis of oligonucleotides containing the Dewar valence isomer of the (6-4) photoproduct and their application to (6-4) photolyase studies (2006), Nucleic Acids Symp. Ser., 50, 61-62.
[Iwai 1999] Iwai, S.; Mizukoshi, T.; Hitomi, K.; Todo, T. Chemical synthesis of oligonucleotides containing the (6-4) photoproduct at the thymine-cytosine site and its repair by (6-4) photolyase (1999), Nucleosides Nucleotides, 18, 1325-1327.
[Kim 1996] Kim, S.T.; Malhotra, K.; Taylor, J.S.; Sancar, A. Purification and partial characterization of (6-4) photoproduct DNA photolyase from Xenopus laevis (1996), Photochem. Photobiol., 63, 292-295.
[Chen 1994] Chen, J.J.; Mitchell, D.L.; Britt, A.B. A light-dependent pathway for the elimination of UV-induced pyrimidine (6-4) pyrimidinone photoproducts in Arabidopsis (1994), Plant Cell, 6, 1311-1317.
[Todo 1996] Todo, T.; Ryo, H.; Yamamoto, K.; Toh, H.; Inui, T.; Ayaki, H.; Nomura, T.; Ikenaga, M. Similarity among the Drosophila (6-4)photolyase, a human photolyase homolog, and the DNA photolyase-blue-light photoreceptor family (1996), Science, 272, 109-112.
[Fukushima 2009] Fukushima, N.; Naito, Y.; Ryoji, M. Induction of (6-4) photolyase gene transcription by blue light in Xenopus A6 cells (2009), Biochem. Biophys. Res. Commun., 383, 231-234.
[Usman 2009] Usman, A.; Brazard, J.; Martin, M.M.; Plaza, P.; Heijde, M.; Zabulon, G.; Bowler, C. Spectroscopic characterization of a (6-4) photolyase from the green alga Ostreococcus tauri (2009), J. Photochem. Photobiol. B Biol., 96, 38-48.
[Hitomi 2009] Hitomi, K.; DiTacchio, L.; Arvai, A.S.; Yamamoto, J.; Kim, S.T.; Todo, T.; Tainer, J.A.; Iwai, S.; Panda, S.; Getzoff, E.D. Functional motifs in the (6-4) photolyase crystal structure make a comparative framework for DNA repair photolyases and clock cryptochromes (2009), Proc. Natl. Acad. Sci. USA, 106, 6962-6967.
[Mueller 2009] Mueller, M.; Carell, T. Structural biology of DNA photolyases and cryptochromes (2009), Curr. Opin. Struct. Biol., 19, 277-285.
[Zhang 2011a] Zhang, Y.; Iwata, T.; Yamamoto, J.; Hitomi, K.; Iwai, S.; Todo, T.; Getzoff, E.D.; Kandori, H. FTIR study of light-dependent activation and DNA repair processes of (6-4) photolyase (2011), Biochemistry, 50, 3591-3598.
[Zhang 2011b] Zhang, F.; Xu, H.; Cao, Y.; Wen, T.; Lin, J.; Ma, G.; Qiao, D.; Cao, Y. Role of Lys281 in the Dunaliella salina (6-4) photolyase reaction (2011), Curr. Microbiol., 62, 146-151.
[Sadeghian 2010] Sadeghian, K.; Bocola, M.; Merz, T.; Schuetz, M. Theoretical study on the repair mechanism of the (6-4) photolesion by the (6-4) photolyase (2010), J. Am. Chem. Soc., 132, 16285-16295.
[Glas 2010] Glas, A.; Kaya, E.; Schneider, S.; Heil, K.; Fazio, D.; Maul, M.; Carell, T. DNA (6-4) photolyases reduce dewar isomers for isomerization into (6-4) lesions (2010), J. Am. Chem. Soc., 132, 3254-3255.
[Kondoh 2011] Kondoh, M.; Hitomi, K.; Yamamoto, J.; Todo, T.; Iwai, S.; Getzoff, E.D.; Terazima, M. Light-induced conformational change and product release in DNA repair by (6-4) photolyase (2011), J. Am. Chem. Soc., 133, 2183-2191.
[Li 2010] Li, J.; Liu, Z.; Tan, C.; Guo, X.; Wang, L.; Sancar, A.; Zhong, D. Dynamics and mechanism of repair of ultraviolet-induced (6-4) photoproduct by photolyase (2010), Nature, 466, 887-890.
[Chaves 2011] Chaves, I.; Nijman, R.M.; Biernat, M.A.; Bajek, M.I.; Brand, K.; da Silva, A.C.; Saito, S.; Yagita, K.; Eker, A.P.; van der Horst, G.T. The potorous CPD photolyase rescues a cryptochrome-deficient mammalian circadian clock (2011), PLoS ONE, 6, e23447.
[Yamamoto 2013] Yamamoto, J.; Martin, R.; Iwai, S.; Plaza, P.; Brettel, K. Repair of the (6-4) photoproduct by DNA photolyase requires two photons (2013), Angew. Chem. Int. Ed. Engl., 52, 7432-7436.
[Yamada 2012] Yamada, D.; Zhang, Y.; Iwata, T.; Hitomi, K.; Getzoff, E.D.; Kandori, H. Fourier-transform infrared study of the photoactivation process of Xenopus (6-4) photolyase (2012), Biochemistry, 51, 5774-5783.
[Faraji 2013] Faraji, S.; Groenhof, G.; Dreuw, A. Combined QM/MM investigation on the light-driven electron-induced repair of the (6-4) thymine dimer catalyzed by DNA photolyase (2013), J. Phys. Chem. B, 117, 10071-10079.
[Asimgil 2012] Asimgil, H.; Kavakli, I.H. Purification and characterization of five members of photolyase/cryptochrome family from Cyanidioschyzon merolae (2012), Plant Sci., 185-186, 190-198.
[Zhang 2013] Zhang, F.; Scheerer, P.; Oberpichler, I.; Lamparter, T.; Krauss, N. Crystal structure of a prokaryotic (6-4) photolyase with an Fe-S cluster and a 6,7-dimethyl-8-ribityllumazine antenna chromophore (2013), Proc. Natl. Acad. Sci. USA, 110, 7217-7222.
[Yamada 2015] Yamada, D.; Iwata, T.; Yamamoto, J.; Hitomi, K.; Todo, T.; Iwai, S.; Getzoff, E.D.; Kandori, H. Structural role of two histidines in the (6-4) photolyase reaction (2015), Biophys. Physicobiol., 12, 139-144 .
[Holub 2018] Holub, D.; Ma, H.; Krauss, N.; Lamparter, T.; Elstner, M.; Gillet, N. Functional role of an unusual tyrosine residue in the electron transfer chain of a prokaryotic (6-4) photolyase (2018), Chem. Sci., 9, 1259-1272 .
[Walter 2014] Walter, D.; Boswell, M.; Volk de Garcia, S.; Walter, S.; Breitenfeldt, E.; Boswell, W.; Walter, R. Characterization and differential expression of CPD and 6-4 DNA photolyases in Xiphophorus species and interspecies hybrids (2014), Comp. Biochem. Physiol. C, 163, 77-85 .
[von Zadow 2016] von Zadow, A.; Ignatz, E.; Pokorny, R.; Essen, L.O.; Klug, G. Rhodobacter sphaeroides CryB is a bacterial cryptochrome with (6-4) photolyase activity (2016), FEBS J., 283, 4291-4309 .
[Cailliez 2016] Cailliez, F.; Mueller, P.; Firmino, T.; Pernot, P.; de la Lande, A. Energetics of photoinduced charge migration within the tryptophan tetrad of an animal (6-4) photolyase (2016), J. Am. Chem. Soc., 138, 1904-1915 .
[An 2018] An, M.; Zheng, Z.; Qu, C.; Wang, X.; Chen, H.; Shi, C.; Miao, J. The first (6-4) photolyase with DNA damage repair activity from the Antarctic microalga Chlamydomonas sp. ICE-L (2018), Mutat. Res., 809, 13-19 .
[Zhang 2017] Zhang, F.; Ma, H.; Bowatte, K.; Kwiatkowski, D.; Mittmann, E.; Qasem, H.; Krauss, N.; Zeng, X.; Ren, Z.; Scheerer, P.; Yang, X.; Lamparter, T. Crystal structures of bacterial (6-4) photolyase mutants with impaired DNA repair activity (2017), Photochem. Photobiol., 93, 304-314 .
[Yamamoto 2017] Yamamoto, J.; Plaza, P.; Brettel, K. Repair of (6-4) lesions in DNA by (6-4) photolyase 20 years of quest for the photoreaction mechanism (2017), Photochem. Photobiol., 93, 51-66 .
[Graf 2015] Graf, D.; Wesslowski, J.; Ma, H.; Scheerer, P.; Krauss, N.; Oberpichler, I.; Zhang, F.; Lamparter, T. Key amino acids in the bacterial (6-4) photolyase PhrB from Agrobacterium fabrum (2015), PLoS ONE, 10, e0140955 .
[Guzman-Moreno 2014] Guzman-Moreno, J.; Flores-Martinez, A.; Brieba, L.G.; Herrera-Estrella, A. The Trichoderma reesei Cry1 protein is a member of the cryptochrome/photolyase family with 6-4 photoproduct repair activity (2014), PLoS ONE, 9, e100625 .